# Fontolizumab (USAN/INN)
KEGG drug D04242

## Properties
  Type: Monoclonal antibody

## Efficacy
  Immunomodulator, Anti-IFN-gamma antibody

## Targets
  IFNG

## Pathways of the targets
  Cytokine-cytokine receptor interaction (hsa04060)

## Classification
  Target-based classification of drugs > Signaling molecules and receptors > Cytokines > Interferons > IFNG

## Comment
  Immunoregulatory agent to treat auto-immune diseases

## Cross-references
  CAS: 326859-36-3
  PubChem: 47206188
